WNT7B (wingless-type MMTV integration site family, member 7B)
Signalling relations curated in SPIKE. Organism: Homo sapiens.

- Member of: WNT (family)